Curated chemical-gene interactions, Comparative Toxicogenomics Database
Organism: organism not stated

Interactions in context:
- [1,3-dipropyl-8-cyclopentylxanthine results in decreased activity of ADORA1 protein] which results in decreased susceptibility to the compound (PMID 19429234)
- Propranolol inhibits the reaction [[1,3-dipropyl-8-cyclopentylxanthine results in decreased activity of ADORA1 protein] which results in decreased susceptibility to the compound] (PMID 19429234)

Compound: Amitriptyline (MeSH D000639)
